Automatic matches of the figure's words to Homo sapiens gene names (unchecked): DSP, TIAM1

Caption: Based on the data accrued in the current studies we propose that incubation of isolated β-cells to either PA [but not oleate] or C2-CER [but not DHC] leads to Tiam1-mediated activation of Rac1, which is a key member of the NOX assembly. In addition, PA or C2-CER promotes the expression of p47phox in these cells. Together, these signaling steps promote the assembly and activation of NOX holoenzyme leading to the production of superoxides and lipid peroxides. These, in turn, exert damaging effects on the mitochondria including reduction in MMP leading to the onset of mitochondrial dysfunction. Appropriate sites of inhibition of these signaling steps by FB-1, NSC23766 and DPI are also indicated in the figure.
Paper: Tiam1/Rac1 signaling pathway mediates palmitate-induced, ceramide-sensitive generation of superoxides and lipid peroxides and the loss of mitochondrial membrane potential in pancreatic β-cells. Ismail Syed, et al. Biochem Pharmacol. ;80(6):874-883. PMC2919057, F9
Pathway figure: Tiam1/Rac1 signaling pathway mediates palmitate-induced, ceramide-sensitive generation of superoxides and lipid peroxides and the loss of mitochondrial membrane potential in pancreatic Beta-cells
